A KEGG ortholog group

## Pathways
  Pathogenic Escherichia coli infection (map05130)

Name of this ortholog: LEE-encoded effector EspB
KEGG ortholog K23650
Symbol: espB

## References
  Elliott SJ et al. The complete sequence of the locus of enterocyte effacement (LEE) from enteropathogenic Escherichia coli E2348/69. Mol Microbiol 28:1-4 (1998) PMID:9593291
